Subunit: FBN1
Organism: Homo sapiens

Complexes listed under this subunit:
FBN1 x3 [PDB; PDB:1uzj]
ELN-FBLN2-FBN1 complex: ELN, FBN1, FBLN2 [CORUM; PMID 17255108]
ELN-FBLN5-FBN1 complex: ELN, FBN1, FBLN5 [CORUM; PMID 17255108]